Class: G protein-coupled receptor

Ligands:
- Endogenous: PGE2 (agonist, full agonist; pKi 6.4-6.9; human; PMID 10634944, 12519077)
- Endogenous: PGE2 (agonist, full agonist; pKi 7.0; mouse; PMID 9313928)
- Endogenous: PGD2 (agonist, full agonist; pKi 7.3; mouse; PMID 9313928)
- Endogenous: PGD2 (agonist, full agonist; pKi 7.7; human; PMID 12519077)
- Endogenous: PGF2α (agonist, full agonist; pKi 8.5; mouse; PMID 9313928)
- Endogenous: PGF2α (agonist, full agonist; pKi 7.9-8.5; human; PMID 16604093, 10634944, 12519077)
- Approved drug: bimatoprost (agonist, full agonist; pIC50 5.3; human; PMID 12606640)
- Approved drug: iloprost (agonist, full agonist; pKi 6.2; human; PMID 10634944)
- Approved drug: latanoprost (free acid form) (agonist, full agonist, selective; pKi 8.6; human; PMID 10634944)
- Approved drug: latanoprost (isopropyl ester) (agonist, full agonist; pKi 6.3; human; PMID 10634944)
- Approved drug: latanoprostene bunod (agonist; pKi 8.6; human; PMID 10634944, 21396362)
- Approved drug: sepetaprost (agonist; pIC50 5.5; human; PMID 25788650)
- Approved drug: sepetaprost (agonist; pKi 7.8; human; PMID 25788650)
- Approved drug: tafluprost (agonist, selective; human; PMID 15037111)
- 13,14-dihydro-16-m-chlorophenoxy-w-tetranor-PGF1α (agonist, full agonist; pIC50 8.6-9.0; human; PMID 10715159)
- AL-8810 (agonist, partial agonist; pEC50 6.7; mouse; partial agonist relative to fluprostenol; PMID 10454504)
- AL-8810 (agonist, partial agonist; pEC50 6.7; rat; partial agonist relative to fluprostenol; PMID 10454504)
- AL12180 (agonist, selective; pEC50 7.7-7.9; human; PMID 17076623)
- I-BOP (agonist, full agonist; pKi 7.0; mouse; PMID 9313928)
- L-888,607 (agonist, full agonist; pKi 5.0; human; PMID 15755909)
- MB-28767 (agonist, full agonist; pKi 6.3; human; PMID 10634944)
- MB-28767 (agonist, full agonist; pKi 6.9; mouse; PMID 9313928)
- U46619 (agonist, full agonist; pKi 6.6; human; PMID 10634944)
- U46619 (agonist, full agonist; pKi 6.0; mouse; PMID 9313928)
- [3H](+)-fluprostenol (agonist; pKd 7.5; unknown)
- [3H]PGF2α (agonist, full agonist; pKd 8.9; mouse; PMID 8288601)
- [3H]PGF2α (agonist, full agonist; pKd 8.1-9.0; human; PMID 16604093, 10634944, 8300593)
- bimatoprost (free acid form) (agonist, full agonist; pIC50 8.7; human; PMID 10952685)
- carbacyclin (agonist, full agonist; pKi 6.4-6.5; human; PMID 10634944)
- carbacyclin (agonist, full agonist; pKi 5.9; mouse; PMID 9313928)
- cloprostenol (agonist, full agonist; pKi 9.3; human; PMID 10634944)
- enprostil (agonist, full agonist; pKi 7.1; human; PMID 10634944)
- fluprostenol (agonist, full agonist; pKi 8.4; mouse; PMID 9313928)
- fluprostenol (agonist, full agonist, selective; pKi 8.6; human; PMID 10634944)
- sulprostone (agonist, full agonist; pKi 6.7; human; PMID 10634944)
- tafluprost acid (agonist, selective; pEC50 9.3; human; PMID 15037111)
- AL-8810 (antagonist, selective; pA2 6.7; rat; PMID 29679483)
- AL-8810 (antagonist, selective; pKi 6.4-6.6; rat; PMID 29679483)
- AS604872 (antagonist, selective; pKi 7.5; human; PMID 17618756)
- BAY-6672 (antagonist, selective; pIC50 7.7; human; PMID 32969660)

Rank order of potency: PGF2α > PGD2 > PGE2 > PGI2, thromboxane A2 (Human)
Rank order of potency: PGF2α > PGD2 > PGE2 > PGI2, thromboxane A2 (Mouse)
Rank order of potency: PGF2α > PGD2 > PGE2 > PGI2, thromboxane A2 (None)

Target: FP receptor
Family: Prostanoid receptors
Genes: human PTGFR; mouse Ptgfr; rat Ptgfr